Possible Homo sapiens genes, matched automatically to the figure's text: FURIN, TRAF2, TRAF5, MKKS, TRAF6, TAB2, RELA, RELB

Caption: The TWEAK/Fn14 signaling cascade. TWEAK cytokine is initially synthesized as membrane-anchored protein (mTWEAK). mTWEAK is then cleaved by furin into soluble form of TWEAK (sTWEAK). Binding of trimeric mTWEAK or sTWEAK to Fn14 receptor leads to the recruitment of cIAPs and various TRAFs resulting in the activation of multiple downstream signaling cascades. TWEAK stimulates canonical NF-κB pathway through activation of TAK1 and IKKβ and phosphorylation and degradation of IκB protein. TWEAK activates non-canonical NF-κB pathway through activation of NIK and IKKα leading to proteolytic processing of p100 protein into p52. TWEAK-mediated signaling also causes the activation of various MKKs, which phosphorylate ERK1/2, ERK5, JNK, and p38MAPK resulting in the activation of downstream transcription factors such as AP1 and SP1. TWEAK, TNF-like weak inducer of apoptosis; Fn14, fibroblast growth factor inducible 14; cIAP, cellular inhibitor of apoptosis; TRAF, TNF receptor-associated factor; TAK1, transforming growth factor β-activated kinase 1, TAB, TAK1 binding protein; IKK, IκB kinase β; IκB, inhibitor of nuclear factor of kappa B; NIK, NF-κB-inducing kinase; MAPK, mitogen-activated protein kinase; MKKs, mitogen-activated protein kinase kinases; ERK, extracellular signal-regulating kinase; JNK, c-Jun N-terminal kinase; AP1, activator protein 1; SP1, specificity protein 1.
Paper: TWEAK/Fn14 Signaling Axis Mediates Skeletal Muscle Atrophy and Metabolic Dysfunction. Shuichi Sato, et al. Front Immunol. 2014;5:18. PMC3902304, F1
Pathway figure: TWEAK/Fn14 signaling cascade
